EC 4.2.3.208: ChlTC2 (BRENDA)

Yang, Y.; Zhang, S.; Ma, K.; Xu, Y.; Tao, Q.; Chen, Y.; Chen, J.; Guo, S.; Ren, J.; Wang, W.; Tao, Y.; Yin, W.; Liu, H. Discovery and characterization of a new family of diterpene cyclases in bacteria and fungi (2017), Angew. Chem. Int. Ed. Engl., 56, 4749-4752.
Organisms: Chloroflexus aurantiacus
Natural substrates and products: geranylgeranyl diphosphate + H2O -> verrucosan-2beta-ol + diphosphate
Metals and ions: Mg2+ (Mg2+ is required)
Function: physiological function (enzyme is a diterpene cyclase involved in the biosynthesis of the cyathane skeleton)
Localisation: membrane
Cloning: expression in Escherichia coli
Names used: ChlTC2